# CtsR regulon

Organism: Lactobacillus reuteri JCM 1112
Source: RegPrecise 3
Regulator type: Transcription factor
Regulation mode: repressor
Size: 8 genes in 4 operons
Method: comparative genomics reconstruction; positions are relative to the first gene's start codon

Regulated operons:
- hrcA-grpE-dnaK-dnaJ. Site: AATTGTTTGACGTTTCTTGACTTT at -101 (score 6.5). Genes: hrcA (LAR_0677): Heat shock response transcriptional regulator HrcA, HrcA family; grpE (LAR_0678): Heat shock protein GrpE; dnaK (LAR_0679): Chaperone protein DnaK; dnaJ (LAR_0680): Chaperone protein DnaJ.
- clpP. Site: AAACATTTGACCTTTTTTGACCAA at -93 (score 6.7). Genes: clpP (LAR_0379): ATP-dependent Clp protease proteolytic subunit (EC 3.4.21.92).
- groS-groL. Site: ATGGTCAAAAAAAGTCAAAGTGTT at -128 (score -1.1). Genes: groS (LAR_0342): Heat shock protein 60 family co-chaperone GroES; groL (LAR_0343): Heat shock protein 60 family chaperone GroEL.
- clpE. Site: ATGGTCAAGAAAGGTCAAAACATT at -59 (score 0.2). Genes: clpE (LAR_1257): ATP-dependent Clp protease, ATP-binding subunit ClpE.

Biological process: Heat shock response
Effector: Heat shock
Regulator family: CtsR
Regulator locus tag: LAR_1405
Regulog: CtsR - Lactobacillaceae
